A lipid-related gene of Drosophila melanogaster (LIPID MAPS Proteome Database).

Function: Sphingomyelin synthases synthesize sphingolipids through transfer of a phosphatidyl head group on to the primary hydroxyl of ceramide. SAMD8 is an endoplasmic reticulum (ER) transferase that has no sphingomyelin synthase activity but can convert phosphatidylethanolamine (PE) and ceramide to ceramide phosphoethanolamine (CPE) albeit with low product yield. Appears to operate as a ceramide sensor to control ceramide homeostasis in the endoplasmic reticulum rather than a converter of ceramides. Seems to be critical for the integrity of the early secretory pathway.
Similarity: Belongs to the sphingomyelin synthase family.
Similarity: Contains 1 SAM (sterile alpha motif) domain.
Subcellular Location: Endoplasmic reticulum membrane ; Multi-pass membrane protein .
GO function: ceramide cholinephosphotransferase activity (IDA); sphingomyelin synthase activity (IDA)
GO process: ceramide biosynthetic process (IDA); Golgi organization (IMP); regulation of cell diameter (IMP); regulation of ceramide biosynthetic process (IDA); sphingomyelin biosynthetic process (NAS)
GO component: integral component of endoplasmic reticulum membrane (IDA); integral component of membrane (NAS)
Domains: Sphingomyelin synthase-like domain; Sterile alpha motif domain; Sterile alpha motif/pointed domain

Name of this entry: SMSr, CG32380 gene product from transcript CG32380-RA (Drosophila melanogaster).